Pathway figure: Ingenuity Pathway Analysis (IPA) and western blotting validation of common differentially expressed proteins
Paper: Improvement of Endothelial Dysfunction of Berberine in Atherosclerotic Mice and Mechanism Exploring through TMT-Based Proteomics. Wangxiao Tan, et al. Oxid Med Cell Longev. 2020;2020:8683404. PMC7284929, Figure 7
Text mining of the figure suggests these Homo sapiens genes: HADHA, EVL, ENAH, ETFB, OPA1, PEX11A, ETFA, EHHADH, ACADM, ABCB6, UQCRHL, LETM1, SLC4A4, CD36, TGFBI, UQCRC1, CA4, AFM, NDUFA1, NDUFA13, MPC2, GPLD1, ACACB, NDUFC2, RMND1, PON1, TTR, FGL1, PXDN, IDH3A, PGAM2, IDH3B, SCARB1, SAA1, CKM, AK1, AKAP1, SERPINA1, GPD2, GAPDH

Caption: Ingenuity Pathway Analysis (IPA) and western blotting validation of common differentially expressed proteins. (a) Top 15 canonical pathways according to IPA. The blue bars represent −log(P value), and the orange points denote the ratio of differentially expressed proteins. (b–d) Top 3 networks generated by IPA. Network 1 is involved in metabolic disease, developmental disorder, and hereditary disorder (b); Network 2 is involved in energy production, lipid metabolism, and small molecule biochemistry (c); Network 3 is involved in lipid metabolism, small molecule biochemistry, and vitamin and mineral metabolism (d). (e) Validation of differentially expressed proteins PON1, GPD2, and APOA1 by western blotting. Data are shown as mean ± SEM, n = 5‐6. #P < 0.05 versus WT and ∗P < 0.05 versus ApoE−/−. WT: wild-type; BBR: berberine; PON1: paraoxonase 1; APOA1: apolipoprotein A I; GPD2: glycerol-3-phospate dehydrogenase 2.
